glucose-6-phosphate isomerase (Glucose-6-phosphate isomerase, pgi, UniProt P0A6T1)

Organism: Escherichia coli K-12
EC: 5.3.1.9

Function:
Involved in glucose-6-phosphate isomerase activity. D-glucose 6-phosphate = D-fructose 6- phosphate.

Reactions catalysed:
β-D-Glucose 6-phosphate => Glucose 6-phosphate